Disorders of GSL and ganglioside degradation
Multi-system disorders of glycosphingolipid and ganglioside metabolism. You-Hai Xu, et al. J Lipid Res. 2010 Jul;51(7):1643-1675. PMC2882741, Fig. 3

Disorders of GSL and ganglioside degradation. Inherited diseases (violet) caused by genetic defects of individual hydrolases/proteins (green) in the GSL and ganglioside degradation pathway. Increased levels of lysosphingolipids occur in the GSL LSDs, e.g., glucosylsphingosine in Gaucher disease, Lyso-Gb3 in Fabry disease, and galactosylsphingosine in Krabbe disease. Variant AB is GM2 activator deficiency disease. Tay-Sach disease, Sandhoff disease, and Variant AB are GM2 gangliosidosis. Abbreviations are listed in legend.

Text mining of the figure suggests these Homo sapiens genes: ETFA, ADCY10, ADCY4, ADCY2, GLA, ADCY9, ADCY5, ADCY6, ADCY8, ADCY1, ADCY3, GALC, ADCY7
